HSP90AA1: pathway-derived functional interactions
Reactome functional interaction network. Organism: Homo sapiens.

- HSP90AA1 acts on [activation, same complex, shared input] PTK2.
- HSP90AA1 acts on [activation] ASZ1, CD9, DDX4, MAEL, MOV10L1, PIWIL2, PIWIL4, SGK1, TDRD1, TDRD12, TDRD9, TDRKH.
- HSP90AA1 acts on [catalysis, same complex, shared input] CAV1, ESR1, NOS3.
- HSP90AA1 acts on [catalysis] HRAS, KRAS, NRAS, RAB8A, RAC1, RHOBTB2.
- HSP90AA1 acts on and is acted on by [activation, catalysis, same complex, shared input] AKT1, RHOA, ROCK1.
- HSP90AA1 acts on and is acted on by [activation, catalysis] ROCK2.
- HSP90AA1 acts on and is acted on by [catalysis, same complex, same reaction, shared input] CDC37.
- HSP90AA1 acts on and is acted on by [catalysis, same complex, shared input] CBL.
- HSP90AA1 inhibits (-) [inhibition, shared input] BTC, ERBB3, ERBB4, EREG, NRG1, NRG2, NRG4.
- HSP90AA1 is acted on by [activation, same complex, same reaction] CALM3.
- HSP90AA1 is acted on by [activation, same complex, shared input] VTN.
- HSP90AA1 is acted on by [activation, same complex] ACTR1A, DCTN1, DCTN2, DCTN3, DYNC1H1, DYNC1I2, DYNLL1, PRKACA.
- HSP90AA1 is acted on by [activation] ACTR10, CAPZA1, CAPZA2, CAPZA3, CAPZB, DCTN4, DCTN5, DCTN6, DYNC1I1, DYNC1LI1, DYNC1LI2, DYNLL2, PIF1, SEPTIN2, UBE3A.
- HSP90AA1 is acted on by [catalysis, inhibition, same complex, shared input] EGF, EGFR.
- HSP90AA1 is acted on by [catalysis, same complex, shared input] ITGAV, ITGB3, KDR, PLK1, VEGFA.
- HSP90AA1 is acted on by [catalysis] CUL5, MAPK1, MAPK3, PTK2B, STUB1.
- HSP90AA1 is acted on by [expression control, same complex, shared input] HSF1.
- HSP90AA1 is acted on by [expression control] EGR1, PPARGC1A.
- HSP90AA1 is functionally linked, without direction, to [activation, inhibition, shared input] HBEGF.
- HSP90AA1 is functionally linked, without direction, to [catalysis, inhibition, same complex, shared input] RPS27A, UBA52, UBB, UBC.
- HSP90AA1 is functionally linked, without direction, to [same complex, same reaction, shared input] ERBB2, ERBIN.
- HSP90AA1 is functionally linked, without direction, to [same complex, shared input] AHI1, AJUBA, AR, ARL13B, B9D1, B9D2, BCAR1, BORA, C2CD3, CC2D2A, CDKN1A, CEP164, CEP83, CEP89, CETN1, CFTR, CRK, DKC1, DOCK1, ELMO1, ELMO2, FBF1, FKBP4, FKBP5, FKBPL, GAB1, GRB2, GTSE1, HBB, HDAC6, HIF1A, HMMR, HNRNPC, HSPA1B, HSPA8, HUS1, IFT88, IRF3, LAMP2, LIMK1, MARK4, MAVS, MKS1, MLKL, MTOR, MZT1, MZT2A, MZT2B, NCL, NEDD1, NME7, NPHP1, NPHP4, NR3C1, NR3C2, NUMA1, PARK7, PCNT, PGR, PIK3CA, PIK3R1, PINX1, PLCG1, PLIN2, PLIN3, PPP5C, PTGES3, PXN, RAB11A, RAB3IP, RAD1, RAD9A, RIPK3, RNASE1, RPGRIP1L, RPS6KB1, SCARF1, SCLT1, SFN, SHB, SHC1, SMG5, SMG6, SOS1, SRC, STIP1, STK11, TBK1, TCTN1, TCTN2, TCTN3, TERT, TMEM216, TMEM67, TPX2, TTBK2, TUBG1, TUBG2, TUBGCP2, TUBGCP3, TUBGCP4, TUBGCP5, TUBGCP6.
- HSP90AA1 is functionally linked, without direction, to [same complex] AKAP9, ALMS1, AURKA, CCP110, CDK1, CDK5RAP2, CEP131, CEP135, CEP152, CEP162, CEP192, CEP250, CEP290, CEP41, CEP43, CEP57, CEP63, CEP70, CEP72, CEP76, CEP78, CEP97, CETN2, CKAP5, CLASP1, CNTRL, CPAP, CSNK1D, CSNK1E, ESR2, FKBP6, HAUS1, HAUS2, HAUS3, HAUS4, HAUS5, HAUS6, HAUS7, HAUS8, IQCB1, KIF24, MAPRE1, NDE1, NEK2, NINL, ODF2, OFD1, PAFAH1B1, PCM1, PDPK1, PLK4, PPID, PPP2R1A, PRKAR2B, SDCCAG8, SFI1, SSNA1, TUBA1A, TUBA4A, TUBB, TUBB4A, TUBB4B, VCP, YWHAE, YWHAG.
- HSP90AA1 is functionally linked, without direction, to [same reaction, shared input] HSP90AB1.
- HSP90AA1 is functionally linked, without direction, to [same reaction] IPO5, TXNRD1.
- HSP90AA1 is functionally linked, without direction, to [shared input] DNAJA1, DNAJA2, DNAJA4, ELOB, ELOC, ILK, RACK1.
- HSP90AA1 is inhibited by (-) [inhibition, same complex, shared input] TOMM70.